EC 1.6.5.2: NAD(P)H dehydrogenase (quinone) (BRENDA) (part 5 of 10)
Application in Homo sapiens: medicine (higher levels of enzyme expression in pancreatic adenocarcinomas compared to nontumourous tissues from nonsmokers. High levels are also found in pancreas of smokers and in pancreatitis tissues. No differences are found in genotype distribution and frequencies of the variant alleles between normal and cancer tissues. Use of enzyme expression as a biomarker for pancreatic cancer) [Lyn-Cook 2006]; drug development (NAD(P)H:quinone oxidoreductase is a major detoxifying enzyme for 7,12-dimethylbenz[a]anthracene. Eugenol has a potent protective effect against 7,12-dimethylbenz[a]anthracene-induced genotoxicity, presumably through the suppression of the 7,12-dimethylbenz[a]anthracene activation and the induction of its detoxification through NAD(P)H:quinone oxidoreductase) [Han 2007]; analysis (method to measure enzyme inhibition in intact cells based on the resorufin reductase activity of enzyme. Values for 50% inhibition of enzyme by several reported in vivo inhibitors is at least three orders of magnitude higher for intact cells than for cell lysates) [Lee 2005]; medicine (enzyme is highly upregulated in active and chronic multiple sclerosis lesions, particularly in hypertrophic astrocytes and myelin-laden macrophages) [van Horssen 2006]; medicine (statistically significant risk for colorectal cancer is associated with variant enzyme genotypes) [van der Logt 2006]; medicine (presence of significant interethnic differences in polymorphic hepatic enzyme activity. Black donors show about twofold higher enzyme activity than white donors, and cytosolic enzyme activities differ significantly by enzyme genotype status in white, but not in black donors) [Covarrubias 2006]; medicine (acetaminophen is bioactivated by cytochrome P450 to the reactive intermediate N-acetyl-p-benzoquinone imine. Enhanced levels of hepatic enzyme may detoxify N-acetyl-p-benzoquinone imine by reducing it back to acetaminophen) [Moffit 2007]; medicine (enzyme protein is low in normal liver. Livers from patients with damage due to acetaminophen overdose or primary biliary cirrhosis show a strong induction of enzyme protein and activity) [Aleksunes 2006]; medicine NQO1 polymorphism analysis is performed to investigate the relationship between prostate cancer and NQO1 C609T polymorphism in a turkish population, no correlation is found [Ergen 2008]; medicine there is no significant relationship between NQO1 gene C609kT polymorphism and prostate cancer in a Turkish population, but an increased frequency of the TT genotype in patients compared to controls. Carrying the T allele may have an effect on serum prostate specific antigen and alkaline phosphatase levels in prostate cancer patients [Ergen 2008]
Application in Homo sapiens: medicine (NQO1 polymorphism analysis is performed using genomic DNA from buccal cell samples, anthracycline-related congestive heart failure is an important long-term complication among childhood cancer survivors, NQO1 polymorphism analysis indicated no association between the NQO1 polymorphism and the risk of anthracycline-related congestive heart failure) [Blanco 2008]; medicine (no association between NQO1 polymorphism and the risk of anthracycline-related congestive heart failure among childhood cancer survivors) [Blanco 2008]; medicine (NQO1 polymorphism analysis is performed using genomic DNA from blood samples, NQO1 polymorphisms, C/T and T/T genotypes, are associated with the risk of urothelial cancer, particularly among those who have ever smoked) [Wang 2008]; medicine (NQO1 and SULT1A1 polymorphisms are associated with the risk of urothelial cancer, particularly among those who have ever smoked) [Wang 2008]; medicine (series of indolequinones are synthesized and tested as inhibitors for NQO1 in pancreatic tumor cells, NQO1 inhibition does not correlate with growth inhibitory activity in MiaPaCa-2 cells) [Colucci 2007]; drug development (design of novel lavendamycin analogues with enhanced, selective, and potent antitumor activity) [Hassani 2008]; pharmacology (a series of lavendamycin analogues are tested in docking studies employing an X-ray derived NQO1 active site computational model, structure-based analogue design criteria are valid, resulting in the design of two analogues with high substrate specificity and selective toxicity toward NQO1-rich cells) [Hassani 2008]; medicine (NQO1 guards against oxidative stress and carcinogenesis and stabilizes p53, a homozygous common missense variant, NQO1*2, P187S that disables NQO1 predicts poor survival of women with breast cancer, NQO1 deficiency implicates cancer progression and treatment resistance to epirubicin, the NQO1 status is important for the response to epirubicin, ionizing radiation or 5-FU is not, NQO1 genotype is a prognostic and predictive marker for breast cancer) [Fagerholm 2008]; medicine (NQO1 polymorphism analysis is performed using genomic DNA from rectal biopsy samples, genotypes of C609T, T609T and C609C, G718G, A718A and A718G polymorphisms of NQO1 are compared, C609C genotype shows higher activity, C609T polymorphism is a important predictor for rectal NQO1 activity, fruit and vegetable consumption have no influence on NQO1 activity) [Tijhuis 2008]; medicine (genetic variation, especially the NQO1 609CT polymorphism, is a more important predictor of rectal NQO1 phenotype than fruit and vegetable consumption. White blood cell NQO1 activity is not a good surrogate for rectal activity) [Tijhuis 2008]
Application in Homo sapiens: medicine (3H-1,2-dithiole-3-thione potently induces neuronal cellular GSH and NQO1 as well as mitochondrial GSH. Such upregulated endogenous defenses are accompanied by increased resistance to oxidative and electrophilic neurocytotoxicity, e.g. in Parkinson's disease) [Jia 2008]; medicine (NQO1 gene polymorphism influences interleukin-6 levels and therefore attenuates the inflammatory response after cardiopulmonary bypass) [Isbir 2008]; drug development (mild temperature heat shock elevates the NQO1 expression in cancer cells, which in turn markedly increases the sensitivity of the cells to the bioreductive drug beta-lapachone in vitro and in vivo) [Song 2008]; drug development (new coumarin-based competitive inhibitors of NQO1. NQO1 inhibition as an anticancer drug design target and superoxide generation as the dicoumarol-mediated mechanism of cytotoxicity) [Nolan 2007]; medicine (exposed workers to benzene in the petroleum refining industry with the T/T genotype for NQO1 show significant 1.9fold and 2.6fold increases in micronuclei and chromosome aberrations frequencies, respectively, compared to controls with C/C and C/T genotypes, after adjusting for age, smoking status, and alcohol intake) [Kim 2008a]; medicine (trend toward lower drug response in patients with the NQO1 null genotype. Inhibiting NQO1 activity decreases p53 levels and drug induced apoptosis in chronic lymphocytic leukemia cells. NQO1 polymorphism may be a risk factor for chronic lymphocytic leukemia especially in males, and a predictor of response to chemotherapy) [Begleiter 2008]; medicine (NQO1-induced bioreduction of beta-lap is an essential step in beta-lap-induced cell death. Combined radiotherapy and beta-lap treatment can have a significant effect on human tumor xenografts) [Choi 2007]; ERbeta and hPMC2 are required for trans-hydroxytamoxifen-dependent recruitment of coactivators such as PARP-1 to the electrophile response element of NQO1 resulting in the induction of the antioxidative enzyme and subsequent protection against oxidative DNA damage [Sripathy 2008]; medicine (synthesis of novel heterocyclic quinones (benzimidazole- and benzothiazole-quinones) as excellent substrates for recombinant human NQO1) [Newsome 2007]; medicine (individuals with the NQO1*2 allele are more susceptible to the toxic effects of benzene metabolites. Quinones that are good substrates for human NQO1 are more toxic to the NQO1 containing or expressing tumour cell lines than the NQO1-deficient cell lines. Quinones such as the biphenyl and naphthyl derivatives that are poor substrates show no selectivity or have no measurable cytotoxicity) [Colucci 2008]
Application in Homo sapiens: medicine (main function of QR1 is probably the detoxification of dietary quinones but it may also contribute to the reduction of vitamin K for its involvement in blood coagluation) [Bianchet 2008]; medicine (combination therapy employing a member of the group of non-cytotoxic NQO1 inhibitors together with a 2,6-dichlorophenolindophenol-like molecule may provide therapeutic efficacy against tumors that display high NQO1 enzymatic activity) [Cabello 2009]; drug development (the enzyme is a valuable target for activating stimuli-responsive drug delivery systems based on quinone derivatives, such as prodrugs and liposomes) [Mendoza 2012]; medicine (protein expression but not activity of NQO1 is weakly negatively correlated with age. No sex differences are observed for either protein expression or activity and for ethnicity. Caucasians have greater NQO1 activity than Asians. Overweight children have statistically significantly higher NQO1 activity as compared with ideal weight children) [Rougee 2016]; medicine (development of an NQO1-targeted radiolabeled agent to establish an internal radiation therapy that amplifies the therapeutic effects when combined with external radiation therapy. The uptake of [125I]-marked compound 3-([[4-iodophenyl]thio]methyl)-5-methoxy-1,2-dimethyl-1H-indole-4,7-dione is specific and is dependent on the expression of NQO1. In NQO1-expressing tumor cells, over 85% of the initial radioactivity of [125I]-marked 3-([[4-iodophenyl]thio]methyl)-5-methoxy-1,2-dimethyl-1H-indole-4,7-dione is observed as an intact form at 1 h after incubation) [Sasaki 2014]; medicine ((+-)-dunnione and its ortho-quinone analogues act as substrates. The biological activity is favored by the presence of methyl group at the C ring and methoxy group at the A ring. The ortho-quinones exert their antitumor activity through NQO1-mediated reactive oxygen species production by redox cycling) [Bian 2015]; medicine (natural polymorphism C609T may affect amrubicin-related pharmacokinetics and clinical outcomes in lung cancer treatment. At a dose of 40 mg/m2, the T/T genotype exhibits a tendency toward a relationship with decreased concentrations of amrubicinol on days 2 and 4 of treatment. The genotype also shows a significant decrease of hematological toxicities) [Nagata 2013]; medicine (NQO1 overexpression induces hepatocellular carcinoma cell apoptosis and proliferation inhibition through the AMPK/PGC-1a pathway) [Zhang 2017a]; analysis (development of a functional affinity-based small-molecule probe composed of a potent small-molecule NQO1 inhibitor 4-hydroxy-3-[(2E)-3-(4-hydroxyphenyl)prop-2-enoyl]-2H-1-benzopyran-2-one as the recognition group, a linker and the fluorophores group FITC. The probe exhibits good inhibitory activity of NQO1 and can be used to label the protein in A549 cells at the micromolar level) [Bian 2017]
Application in Homo sapiens: medicine (NQO1 overexpression is a main determinant for a potential chemotherapy resistance or an increased sensitivity to quinone-bearing compounds) [Glorieux 2016]; medicine (levels of NQO1 protein and mRNA are significantly elevated in fresh tissue samples of small cell lung cancer. The rate of strong positive NQO1 protein expression is significantly higher in small cell lung cancer when compared with the rate in either adjacent non-cancerous or normal lung tissues and correlated with large tumor size, late pathologic stage and the presence of lymph node metastasis. High?level expression of NQO1 protein is significantly correlated with lower disease-free survival and 5-year survival rates in patients) [Cui 2014]; medicine (NQO1 is highly expressed in normal melanocytes and in several melanoma cell lines in the presence of wild-type KEAP1, whose mutation elicits constitutive NRF2 activation and resistance to cisplatin. NQO1 expression is dependent on NRF2 activation. Synergistic cytotoxicity of HSP90 inhibitor 17-AAG, i.e. 17-(allylamino)-17-demethoxygeldanamycin, and cisplatin is detected in four out of five NQO1-low cell lines, but not in a cell line with KEAP1 mutation) [Kasai 2016]; medicine (low hepatic expression of the active glutathione S-transferases and NQO1 may increase the susceptibility of patients to amodiaquine idiosyncratic hepatotoxicity. NQO1 inactivates protein reactive quinonimines such as amodiaquine by reduction) [Zhang 2017b]
Names used in Homo sapiens: NRH:quinone reductase 1 [Vella 2005]; QR1 [Vella 2005, Colucci 2008, Bianchet 2008]; quinone reductase 1 [Vella 2005, Colucci 2008, Nolan 2010]; NAD(P)H:quinone oxidoreductase I [Gustafson 2003]; NQO1 [Gustafson 2003, SantaCruz 2004, Ergen 2008, Joung 2007, Blanco 2008, Wang 2008, Colucci 2007, Hassani 2008, Fagerholm 2008, Tijhuis 2008, Reigan 2007, Jia 2008, Isbir 2008, Song 2008, Nolan 2007, Kim 2008a, Begleiter 2008, Choi 2007, Sripathy 2008, Newsome 2007, Colucci 2008, Bianchet 2008, Cabello 2009, Nolan 2010, Gonzalez-Aragon 2010]; NQO1 [Nolan 2009, Douglas 2009, Adler 2010, Mendoza 2012, Zhang 2011, Burke 2011, Siegel 2011, Rougee 2016, Zhang 2017a]; NAD(P)H:quinone oxidoreductase [SantaCruz 2004, Han 2007, Joung 2007, Blanco 2008, Tijhuis 2008, Choi 2007, Cabello 2009]; NAD(P)H:quinone oxidoreductase 1 [Ergen 2008, Wang 2008, Colucci 2007, Hassani 2008, Reigan 2007, Jia 2008, Isbir 2008, Newsome 2007, Gonzalez-Aragon 2010, Douglas 2009, Adler 2010, Siegel 2011]; NADPH:quinone oxidoreductase 1 [Ergen 2008, Blanco 2008, Wang 2008, Colucci 2007, Hassani 2008, Tijhuis 2008]; nicotinamide adenine dinucleotide phosphate:quinone oxidoreductase 1 [Blanco 2008]; NQO1 (NQO1*2 gene) [Blanco 2008]; EC 1.6.99.2 (formerly) [Colucci 2007, Reigan 2007, Colucci 2008, Bianchet 2008, Nolan 2010, Nolan 2009]; NADPH:quinone oxidoreductase 1 (wild type NQO1, variant NQO1*2 induces an amino acid change P187S) [Fagerholm 2008]; DT-diaphorase [Reigan 2007, Newsome 2007, Colucci 2008, Bianchet 2008, Nolan 2010, Nolan 2009, Mendoza 2012]; NAD(P)H: Quinone oxidoreductase [Song 2008]; NAD(P)H quinone oxidoreductase-1 [Nolan 2007, Nolan 2009]; NAD(P)H-quinone oxidoreductase [Kim 2008a]; NAD(P)H:quinoneoxidoreductase 1 [Begleiter 2008]; NAD(P)H: quinone oxidoreductase 1 [Colucci 2008, Burke 2011]; NAD(P)H:quinone acceptor oxidoreductase [Bianchet 2008]; quinone reductase type 1 [Bianchet 2008]; Vitamin K reductase [Bianchet 2008, Nolan 2010]; NAD(P)H quinone oxidoreductase [Nolan 2010]; NAD(P)H: quinone oxidoreductase-1 [Nolan 2009]; NAD(P)H:quinone oxidoreductase-1 [Mendoza 2012]; NAD(P)H quinone-oxidoreductase 1 [Zhang 2011]
Organism in Homo sapiens: prostatic adenocarcinoma patients [Ergen 2008]

References:
[Vella 2005] Vella, F.; Ferry, G.; Delagrange, P.; Boutin, J.A. NRH:quinone reductase 2: an enzyme of surprises and mysteries (2005), Biochem. Pharmacol., 71, 1-12.
[Gustafson 2003] Gustafson, D.L.; Siegel, D.; Rastatter, J.C.; Merz, A.L.; Parpal, J.C.; Kepa, J.K.; Ross, D.; Long, M.E. Kinetics of NAD(P)H:quinone oxidoreductase I (NQO1) inhibition by mitomycin C in vitro and in vivo (2003), J. Pharmacol. Exp. Ther., 305, 1079-1086.
[SantaCruz 2004] SantaCruz, K.S.; Yazlovitskaya, E.; Collins, J.; Johnson, J.; DeCarli, C. Regional NAD(P)H:quinone oxidoreductase activity in Alzheimer's disease (2004), Neurobiol. Aging, 25, 63-69.
[Lyn-Cook 2006] Lyn-Cook, B.D.; Yan-Sanders, Y.; Moore, S.; Taylor, S.; Word, B.; Hammons, G.J. Increased levels of NAD(P)H: quinone oxidoreductase 1 (NQO1) in pancreatic tissues from smokers and pancreatic adenocarcinomas: A potential biomarker of early damage in the pancreas (2006), Cell Biol. Toxicol., 22, 73-80.
[Han 2007] Han, E.H.; Hwang, Y.P.; Jeong, T.C.; Lee, S.S.; Shin, J.G.; Jeong, H.G. Eugenol inhibit 7,12-dimethylbenz[a]anthracene-induced genotoxicity in MCF-7 cells: Bifunctional effects on CYP1 and NAD(P)H:quinone oxidoreductase (2007), FEBS Lett., 581, 749-756.
[Lee 2005] Lee, Y.Y.; Westphal, A.H.; de Haan, L.H.; Aarts, J.M.; Rietjens, I.M.; van Berkel, W.J. Human NAD(P)H:quinone oxidoreductase inhibition by flavonoids in living cells (2005), Free Radic. Biol. Med., 39, 257-265.
[van Horssen 2006] van Horssen, J.; Schreibelt, G.; Bo, L.; Montagne, L.; Drukarch, B.; van Muiswinkel, F.L.; de Vries, H.E. NAD(P)H:quinone oxidoreductase 1 expression in multiple sclerosis lesions (2006), Free Radic. Biol. Med., 41, 311-317.
[van der Logt 2006] van der Logt, E.M.; Bergevoet, S.M.; Roelofs, H.M.; Te Morsche, R.H.; Dijk, Y.; Wobbes, T.; Nagengast, F.M.; Peters, W.H. Role of epoxide hydrolase, NAD(P)H:quinone oxidoreductase, cytochrome P450 2E1 or alcohol dehydrogenase genotypes in susceptibility to colorectal cancer (2006), Mutat. Res., 593, 39-49.
[Covarrubias 2006] Covarrubias, V.G.; Lakhman, S.S.; Forrest, A.; Relling, M.V.; Blanco, J.G. Higher activity of polymorphic NAD(P)H:quinone oxidoreductase in liver cytosols from blacks compared to whites (2006), Toxicol. Lett., 164, 249-258.
[Moffit 2007] Moffit, J.S.; Aleksunes, L.M.; Kardas, M.J.; Slitt, A.L.; Klaassen, C.D.; Manautou, J.E. Role of NAD(P)H:quinone oxidoreductase 1 in clofibrate-mediated hepatoprotection from acetaminophen (2007), Toxicology, 230, 197-206.
[Aleksunes 2006] Aleksunes, L.M.; Goedken, M.; Manautou, J.E. Up-regulation of NAD(P)H quinone oxidoreductase 1 during human liver injury (2006), World J. Gastroenterol., 12, 1937-1940.
[Ergen 2008] Ergen, H.A.; Gormus, U.; Narter, F.; Zeybek, U.; Bulgurcuoglu, S.; Isbir, T. Investigation of NAD(P)H:quinone oxidoreductase 1 (NQO1) C609T polymorphism in prostate cancer (2008), Anticancer Res., 27, 4107-4110.
[Joung 2007] Joung, E.J.; Li, M.H.; Lee, H.G.; Somparn, N.; Jung, Y.S.; Na, H.K.; Kim, S.H.; Cha, Y.N.; Surh, Y.J. Capsaicin induces heme oxygenase-1 expression in HepG2 cells via activation of PI3K-Nrf2 signaling: NAD(P)H:quinone oxidoreductase as a potential target (2007), Antioxid. Redox Signal., 9, 2087-2098.
[Blanco 2008] Blanco, J.G.; Leisenring, W.M.; Gonzalez-Covarrubias, V.M.; Kawashima, T.I.; Davies, S.M.; Relling, M.V.; Robison, L.L.; Sklar, C.A.; Stovall, M.; Bhatia, S. Genetic polymorphisms in the carbonyl reductase 3 gene CBR3 and the NAD(P)H:quinone oxidoreductase 1 gene NQO1 in patients who developed anthracycline-related congestive heart failure after childhood cancer (2008), Cancer, 112, 2789-2795.
[Wang 2008] Wang, Y.H.; Lee, Y.H.; Tseng, P.T.; Shen, C.H.; Chiou, H.Y. Human NAD(P)H:quinone oxidoreductase 1 (NQO1) and sulfotransferase 1A1 (SULT1A1) polymorphisms and urothelial cancer risk in Taiwan (2008), J. Cancer Res. Clin. Oncol., 134, 203-209.
[Colucci 2007] Colucci, M.A.; Reigan, P.; Siegel, D.; Chilloux, A.; Ross, D.; Moody, C.J. Synthesis and evaluation of 3-aryloxymethyl-1,2-dimethylindole-4,7-diones as mechanism-based inhibitors of NAD(P)H:quinone oxidoreductase 1 (NQO1) activity (2007), J. Med. Chem., 50, 5780-5789.
[Hassani 2008] Hassani, M.; Cai, W.; Koelsch, K.H.; Holley, D.C.; Rose, A.S.; Olang, F.; Lineswala, J.P.; Holloway, W.G.; Gerdes, J.M.; Behforouz, M.; Beall, H.D. Lavendamycin antitumor agents: structure-based design, synthesis, and NAD(P)H:quinone oxidoreductase 1 (NQO1) model validation with molecular docking and biological studies (2008), J. Med. Chem., 51, 3104-3115.
[Fagerholm 2008] Fagerholm, R.; Hofstetter, B.; Tommiska, J.; Aaltonen, K.; Vrtel, R.; Syrjaekoski, K.; Kallioniemi, A.; Kilpivaara, O.; Mannermaa, A.; Kosma, V.M.; Uusitupa, M.; Eskelinen, M.; Kataja, V.; Aittomaeki, K.; von Smitten, K.; Heikkilae, P.; Lukas, J.; Holli, K.; Bartkova, J.; Blomqvist, C.; Bartek, J. NAD(P)H:quinone oxidoreductase 1 NQO1*2 genotype (P187S) is a strong prognostic and predictive factor in breast cancer (2008), Nat. Genet., 40, 844-853.
[Tijhuis 2008] Tijhuis, M.J.; Boerboom, A.M.; Visker, M.H.; Op den Camp, L.; Nagengast, F.M.; Tan, A.C.; Rietjens, I.M.; Kok, F.J.; Aarts, J.M.; Kampman, E. The influence of fruit and vegetable consumption and genetic variation on NAD(P)H:quinone oxidoreductase (NQO1) phenotype in an endoscopy-based population (2008), Nutr. Cancer, 60, 204-215.
[Reigan 2007] Reigan, P.; Colucci, M.A.; Siegel, D.; Chilloux, A.; Moody, C.J.; Ross, D. Development of indolequinone mechanism-based inhibitors of NAD(P)H:quinone oxidoreductase 1 (NQO1): NQO1 inhibition and growth inhibitory activity in human pancreatic MIA PaCa-2 cancer cells (2007), Biochemistry, 46, 5941-5950.
[Jia 2008] Jia, Z.; Zhu, H.; Misra, H.P.; Li, Y. Potent induction of total cellular GSH and NQO1 as well as mitochondrial GSH by 3H-1,2-dithiole-3-thione in SH-SY5Y neuroblastoma cells and primary human neurons: protection against neurocytotoxicity elicited by dopamine, 6-hydroxydopamine, 4-hydroxy-2-no (2008), Brain Res., 1197, 159-169.
[Isbir 2008] Isbir, C.S.; Ergen, A.; Tekeli, A.; Zeybek, U.; Gormus, U.; Arsan, S. The effect of NQO1 polymorphism on the inflammatory response in cardiopulmonary bypass (2008), Cell Biochem. Funct., 26, 534-538.
[Song 2008] Song, C.W.; Chae, J.J.; Choi, E.K.; Hwang, T.S.; Kim, C.; Lim, B.U.; Park, H.J. Anti-cancer effect of bio-reductive drug beta-lapachon is enhanced by activating NQO1 with heat shock (2008), Int. J. Hyperthermia, 24, 161-169.
[Nolan 2007] Nolan, K.A.; Zhao, H.; Faulder, P.F.; Frenkel, A.D.; Timson, D.J.; Siegel, D.; Ross, D.; Burke, T.R.; Stratford, I.J.; Bryce, R.A. Coumarin-based inhibitors of human NAD(P)H:quinone oxidoreductase-1. Identification, structure-activity, off-target effects and in vitro human pancreatic cancer toxicity (2007), J. Med. Chem., 50, 6316-6325.
[Kim 2008a] Kim, Y.J.; Choi, J.Y.; Paek, D.; Chung, H.W. Association of the NQO1, MPO, and XRCC1 polymorphisms and chromosome damage among workers at a petroleum refinery (2008), J. Toxicol. Environ. Health A, 71, 333-341.
[Begleiter 2008] Begleiter, A.; Hewitt, D.; Gibson, S.B.; Johnston, J.B. Investigation of an NQO1 polymorphism as a possible risk and prognostic factor for chronic lymphocytic leukemia (2008), Leuk. Res., 33, 74-81.
[Choi 2007] Choi, E.K.; Terai, K.; Ji, I.M.; Kook, Y.H.; Park, K.H.; Oh, E.T.; Griffin, R.J.; Lim, B.U.; Kim, J.S.; Lee, D.S.; Boothman, D.A.; Loren, M.; Song, C.W.; Park, H.J. Upregulation of NAD(P)H:quinone oxidoreductase by radiation potentiates the effect of bioreductive beta-lapachone on cancer cells (2007), Neoplasia, 9, 634-642.
[Sripathy 2008] Sripathy, S.P.; Chaplin, L.J.; Gaikwad, N.W.; Rogan, E.G.; Montano, M.M. hPMC2 is required for recruiting an ERbeta coactivator complex to mediate transcriptional upregulation of NQO1 and protection against oxidative DNA damage by tamoxifen (2008), Oncogene, 27, 6376-6384.
[Newsome 2007] Newsome, J.J.; Colucci, M.A.; Hassani, M.; Beall, H.D.; Moody, C.J. Benzimidazole- and benzothiazole-quinones: excellent substrates for NAD(P)H:quinone oxidoreductase 1 (2007), Org. Biomol. Chem., 5, 3665-3673.
[Colucci 2008] Colucci, M.A.; Moody, C.J.; Couch, G.D. Natural and synthetic quinones and their reduction by the quinone reductase enzyme NQO1: from synthetic organic chemistry to compounds with anticancer potential (2008), Org. Biomol. Chem., 6, 637-656.
[Bianchet 2008] Bianchet, M.A.; Erdemli, S.B.; Amzel, L.M. Structure, function, and mechanism of cytosolic quinone reductases (2008), Vitam. Horm., 78, 63-84.
[Cabello 2009] Cabello, C.M.; Bair, W.B.; Bause, A.S.; Wondrak, G.T. Antimelanoma activity of the redox dye DCPIP (2,6-dichlorophenolindophenol) is antagonized by NQO1 (2009), Biochem. Pharmacol., 78, 344-354.
[Nolan 2010] Nolan, K.A.; Scott, K.A.; Barnes, J.; Doncaster, J.; Whitehead, R.C.; Stratford, I.J. Pharmacological inhibitors of NAD(P)H quinone oxidoreductase, NQO1: structure/activity relationships and functional activity in tumour cells (2010), Biochem. Pharmacol., 80, 977-981.
[Gonzalez-Aragon 2010] Gonzalez-Aragon, D.; Alcain, F.J.; Ariza, J.; Jodar, L.; Barbarroja, N.; Lopez-Pedrera, C.; Villalba, J.M. ES936 stimulates DNA synthesis in HeLa cells independently on NAD(P)H:quinone oxidoreductase 1 inhibition, through a mechanism involving p38 MAPK (2010), Chem. Biol. Interact., 186, 174-183.
[Nolan 2009] Nolan, K.A.; Doncaster, J.R.; Dunstan, M.S.; Scott, K.A.; Frenkel, A.D.; Siegel, D.; Ross, D.; Barnes, J.; Levy, C.; Leys, D.; Whitehead, R.C.; Stratford, I.J.; Bryce, R.A. Synthesis and biological evaluation of coumarin-based inhibitors of NAD(P)H: quinone oxidoreductase-1 (NQO1) (2009), J. Med. Chem., 52, 7142-7156.
[Douglas 2009] Douglas, M.; Lim, A.R.; Porter, J.R.; West, K.; Pink, M.M.; Ge, J.; Wylie, A.A.; Tibbits, T.T.; Biggs, K.; Curtis, M.; Palombella, V.J.; Adams, J.; Fritz, C.C.; Normant, E. The antiproliferative activity of the heat shock protein 90 inhibitor IPI-504 is not dependent on NAD(P)H:quinone oxidoreductase 1 activity in vivo (2009), Mol. Cancer Ther., 8, 3369-3378.
[Adler 2010] Adler, J.; Reuven, N.; Kahana, C.; Shaul, Y. c-Fos proteasomal degradation is activated by a default mechanism, and its regulation by NAD(P)H:quinone oxidoreductase 1 determines c-Fos serum response kinetics (2010), Mol. Cell. Biol., 30, 3767-3778.
[Mendoza 2012] Mendoza, M.F.; Hollabaugh, N.M.; Hettiarachchi, S.U.; McCarley, R.L. Human NAD(P)H:quinone oxidoreductase type I (hNQO1) activation of quinone propionic acid trigger groups (2012), Biochemistry, 51, 8014-8026.
[Zhang 2011] Zhang, W.; Go, M.L. Methoxylation of resveratrol: effects on induction of NAD(P)H quinone-oxidoreductase 1 (NQO1) activity and growth inhibitory properties (2011), Bioorg. Med. Chem. Lett., 21, 1032-1035.
[Burke 2011] Burke, P.J.; Wong, L.C.; Jenkins, T.C.; Knox, R.J.; Stanforth, S.P. The synthesis of 2-nitroaryl-1,2,3,4-tetrahydroisoquinolines, nitro-substituted 5,6-dihydrobenzimidazo[2,1-a]isoquinoline N-oxides and related heterocycles as potential bioreducible substrates for the enzymes NAD(P)H: quinone oxidoreductase 1 and E. coli (2011), Bioorg. Med. Chem. Lett., 21, 7447-7450.
[Siegel 2011] Siegel, D.; Shieh, B.; Yan, C.; Kepa, J.K.; Ross, D. Role for NAD(P)H:quinone oxidoreductase 1 and manganese-dependent superoxide dismutase in 17-(allylamino)-17-demethoxygeldanamycin-induced heat shock protein 90 inhibition in pancreatic cancer cells (2011), J. Pharmacol. Exp. Ther., 336, 874-880.
[Rougee 2016] Rougee, L.R.; Riches, Z.; Berman, J.M.; Collier, A.C. The ontogeny and population variability of human hepatic NADPH dehydrogenase quinone oxido-reductase 1 (NQO1) (2016), Drug Metab. Dispos., 44, 967-974 .
[Sasaki 2014] Sasaki, J.; Sano, K.; Hagimori, M.; Yoshikawa, M.; Maeda, M.; Mukai, T. Synthesis and in vitro evaluation of radioiodinated indolequinones targeting NAD(P)H quinone oxidoreductase 1 for internal radiation therapy (2014), Bioorg. Med. Chem., 22, 6039-6046 .
[Bian 2015] Bian, J.; Xu, L.; Deng, B.; Qian, X.; Fan, J.; Yang, X.; Liu, F.; Xu, X.; Guo, X.; Li, X.; Sun, H.; You, Q.; Zhang, X. Synthesis and evaluation of (+-)-dunnione and its ortho-quinone analogues as substrates for NAD(P)H quinone oxidoreductase 1 (NQO1) (2015), Bioorg. Med. Chem. Lett., 25, 1244-1248 .
[Nagata 2013] Nagata, M.; Kimura, T.; Suzumura, T.; Kira, Y.; Nakai, T.; Umekawa, K.; Tanaka, H.; Matsuura, K.; Mitsuoka, S.; Yoshimura, N.; Oka, T.; Kudoh, S.; Hirata, K. C609T polymorphism of NADPH quinone oxidoreductase 1 correlates clinical hematological toxicities in lung cancer patients treated with amrubicin (2013), Clin. Med. Insights Oncol., 7, 31-39 .
[Zhang 2017a] Zhang, X.; Han, K.; Yuan, D.H.; Meng, C.Y. Overexpression of NAD(P)H quinone oxidoreductase 1 inhibits hepatocellular carcinoma cell proliferation and induced apoptosis by activating AMPK/PGC-1alpha pathway (2017), DNA Cell Biol., 36, 256-263 .
[Bian 2017] Bian, J.; Li, X.; Xu, L.; Wang, N.; Qian, X.; You, Q.; Zhang, X. Affinity-based small fluorescent probe for NAD(P)H quinone oxidoreductase 1 (NQO1). Design, synthesis and pharmacological evaluation (2017), Eur. J. Med. Chem., 127, 828-839 .
[Glorieux 2016] Glorieux, C.; Sandoval, J.M.; Dejeans, N.; Ameye, G.; Poirel, H.A.; Verrax, J.; Calderon, P.B. Overexpression of NAD(P)H quinone oxidoreductase 1 (NQO1) and genomic gain of the NQO1 locus modulates breast cancer cell sensitivity to quinones (2016), Life Sci., 145, 57-65 .
[Cui 2014] Cui, X.; Jin, T.; Wang, X.; Jin, G.; Li, Z.; Lin, L. NAD(P)H quinone oxidoreductase-1 overexpression predicts poor prognosis in small cell lung cancer (2014), Oncol. Rep., 32, 2589-2595 .
[Kasai 2016] Kasai, S.; Arakawa, N.; Okubo, A.; Shigeeda, W.; Yasuhira, S.; Masuda, T.; Akasaka, T.; Shibazaki, M.; Maesawa, C. NAD(P)H quinone oxidoreductase-1 expression sensitizes malignant melanoma cells to the HSP90 inhibitor 17-AAG (2016), PLoS ONE, 11, e0153181 .
[Zhang 2017b] Zhang, Y.; den Braver-Sewradj, S.P.; Vos, J.C.; Vermeulen, N.P.E.; Commandeur, J.N.M. Human glutathione S-transferases- and NAD(P)H quinone oxidoreductase 1-catalyzed inactivation of reactive quinoneimines of amodiaquine and N-desethylamodiaquine Possible implications for susceptibility to amodiaquine-induced liver toxicity (2017), Toxicol. Lett., 275, 83-91 .